Regulon: HypR regulon
Organism: Burkholderia cepacia AMMD
Source: RegPrecise 3
Regulator type: Transcription factor
Regulation mode: activator (repressor)
Size: 2 genes in 2 operons
Method: comparative genomics reconstruction; positions are relative to the first gene's start codon
Biological process: Proline and 4-hydrohyproline utilization
Effector: Proline
Regulator family: GntR/Others
Regulator locus tag: Bamb_6120
Regulog: HypR - Burkholderia

Regulated operons:
- hypD. Site: ATTGTATAAAAT at -207 (score 4.9). Genes: hypD (Bamb_6107): 1-pyrroline-4-hydroxy-2-carboxylate deaminase (EC 3.5.4.22) # predicted.
- hypR. Site: ATTGTAGAAAAT at -74 (score 4.2). Genes: hypR (Bamb_6120): Predicted regulator for proline and hydrohyproline utilization, GntR family.
